Synthesis of Biologically Relevant 1,2,3- and 1,3,4-Triazoles: From Classical Pathway to Green Chemistry
Synthesis of Biologically Relevant 1,2,3- and 1,3,4-Triazoles: From Classical Pathway to Green Chemistry. Lori Gonnet, et al. Molecules. 2021 Sep;26(18):5667. PMC8464795, SF5

Synthesis of mono and bis-1,2,3-triazoles, respectively 20 and 23.
